Lipid IV(A) biosynthesis in Chromohalobacter israelensis (strain ATCC BAA-138 / DSM 3043 / CIP 106854 / NCIMB 13768 / 1H11) (Chromohalobacter salexigens)

Class: Glycolipid biosynthesis

Sub-pathway: lipid IV(A) from (3R)-3-hydroxytetradecanoyl-[acyl-carrier-protein] and UDP-N-acetyl-alpha-D-glucosamine
Step 2 of 6: UDP-3-O-acyl-N-acetylglucosamine deacetylase, gene lpxC (Csal_2184), UniProt Q1QVH3, EC 3.5.1.108
  a UDP-3-O-[(3R)-3-hydroxyacyl]-N-acetyl-alpha-D-glucosamine + H2O = a UDP-3-O-[(3R)-3-hydroxyacyl]-alpha-D-glucosamine + acetate [RHEA:67816]
  Cofactors: Zn(2+)
  Function: Catalyzes the hydrolysis of UDP-3-O-myristoyl-N-acetylglucosamine to form UDP-3-O-myristoylglucosamine and acetate, the committed step in lipid A biosynthesis.
  Evidence for the pathway: by sequence model
Step 4 of 6: UDP-2,3-diacylglucosamine hydrolase, gene lpxH (Csal_2054), UniProt Q1QVV3, EC 3.6.1.54
  UDP-2-N,3-O-bis[(3R)-3-hydroxytetradecanoyl]-alpha-D-glucosamine + H2O = 2-N,3-O-bis[(3R)-3-hydroxytetradecanoyl]-alpha-D-glucosaminyl 1-phosphate + UMP + 2 H(+) [RHEA:25213]
  Cofactors: Mn(2+)
  Location: Cell inner membrane; Peripheral membrane protein; Cytoplasmic side
  Evidence for the pathway: by sequence model
